A compound

Properties
Formula: C72H100CoN18O17P
Exact mass: 1578.6583
Mol weight: 1579.58

Reactions
ATP + Cob(I)alamin <=> Triphosphate + this compound (R01492, EC 2.5.1.154, 2.5.1.17)
this compound + GMP <=> Adenosine-GDP-cobinamide + alpha-Ribazole (R05223, EC 2.7.8.26)
Adenosylcobalamin 5'-phosphate + H2O <=> this compound + Orthophosphate (R11173, EC 3.1.3.73)
2 ATP + 2 Cob(II)alamin + [Reduced NADPH---hemoprotein reductase] <=> 2 Triphosphate + 2 this compound + [Oxidized NADPH---hemoprotein reductase] (R12183, EC 2.5.1.17)
this compound + H2O <=> Adenosyl cobinamide phosphate + alpha-Ribazole (R12857)
2 ATP + 2 Cob(II)alamin + [Reduced NADPH---hemoprotein reductase] <=> 2 Diphosphate + 2 Orthophosphate + 2 this compound + [Oxidized NADPH---hemoprotein reductase] (R12945, EC 2.5.1.154)

Pathways
Porphyrin metabolism (map00860)
Metabolic pathways (map01100)
Biosynthesis of cofactors (map01240)
Vitamin digestion and absorption (map04977)
Cobalamin transport and metabolism (map04980)

Modules
Cobalamin biosynthesis, cobyrinate a,c-diamide => cobalamin (M00122)

Networks
Cobalamin transport and metabolism (nt06538)

Classification
Compounds with biological roles > Vitamins and cofactors > Cofactors > Coenzymes

This compound is Cobamide coenzyme.
KEGG compound C00194
Also called: Adenosylcobalamin; Adenosylcob(III)alamin; Deoxyadenosylcobalamin; Cobamamide; Vitamin B12 coenzyme; 5,6-Dimethylbenzimidazolyl-5-deoxyadenosyl-cobamide; (5'-Deoxy-5'-adenosyl)cobamide coenzyme; (5,6-Dimethylbenzimidazolyl)cobamide coenzyme; alpha-(5,6-Dimethylbenzimidazolyl)cobamide coenzyme; 5'-Deoxy-5'-adenosylcobalamin; 5'-Deoxy-5'-adenosyl vitamin B12; 5'-Deoxy-5'-adenosyl-5,6-dimethylbenzimidazolylcobamide; 5,6-Dimethylbenzimidazolyl-Co-5'-deoxy-5'-adenosylcobamide; Calomide; Cobalamin coenzyme; Coenzyme B12; DMBC coenzyme; Dibencozide; Funacomide

Comment
Coordination compound
Representative chemical structure of Cobamide.
Same as: D00042

Cross-references
CAS: 13870-90-1
PubChem: 3494
ChEBI: 18408
J-GLOBAL: J2.221.278H
